# Superoxide dismutase 1 copper chaperone
Organism: Saccharomyces cerevisiae S288C
Complex Portal accession: CPX-2895
Assembly: Homodimer

Copper chaperone for superoxide dismutase which delivers copper to the [Cu-Zn] superoxide dismutase I (SOD1, CPX-2896) forming heterodimer (CPX-2267). Insertion of copper is required for SOD1 enzymatic activity. Oxidation of an intramolecular disulfide bond is required to increase the enzymatic activity from approximately 10 % in disulfide-reduced SOD1 to 100 % in disulfide-oxidized SOD1. The copper chaperone, CCS1, both delivers the copper and oxidises the disulfide bond.

Gene Ontology: chaperone complex (GO:0101031); copper ion transport (GO:0006825); superoxide dismutase copper chaperone activity (GO:0016532)

Components:
- copper(2+) (CHEBI:29036), 4 copies
- CCS1 (Superoxide dismutase 1 copper chaperone, UniProt P40202), 2 copies

PDB structures: 1qup
Evidence: physical interaction evidence used in manual assertion (ECO:0000353); intact:EBI-15489093
References: PMID 10426947